Data on one enzyme class from the literature (BRENDA) (part 12 of 14)
Reaction: ATP + nucleoside diphosphate = ADP + nucleoside triphosphate

Cloning (continued):
- expression of GST-tagged NPDK2; Arabidopsis thaliana [Shen 2008]
- expression of HA-tagged chimeric mutants NDP kinase alpha1-130beta131-152 and NDP kinase beta1-130alpha131-152; Rattus norvegicus [Orlov 2007]
- expression of His-tagged NDPK in Escherichia coli; Pisum sativum [Johansson 2008]
- expression of His-tagged wild-type and mutant enzymes in Escherichia coli strain BL21(DE3), subcloning in Escherichia coli strain JM109; Halobacterium salinarum [Ishibashi 2007]
- expression of His-tagged wild-type and mutant NDPKB; Homo sapiens [Morin-Leisk 2008]
- expression of His6-tagged enzyme containing a thrombin cleavage site; Leishmania amazonensis [Kolli 2008]
- expression of isozyme NDPK2 in Solanum tuberosum cv. Atlantic plant leaf cytosol under the control of an oxidative stress-inducible SWPA2 promoter or enhanced CaMV 35S promoter, resulting in transgenic lines SN1, SN19 and EN1, EN2; Arabidopsis thaliana [Tang 2008]
- expression of wild-type and mutant enzymes; Homo sapiens [Mocan 2007]
- functional recombinant expression in Escherichia coli; Penaeus vannamei [Lopez-Zavala 2014]
- fusion of extra sequence containing hexa-His-tag at amino-terminus of the enzyme facilitates folding and activation in Escherichia coli; Halobacterium salinarum [Ishibashi 2004]
- gene awd, DNA and amino acid sequence determinatioon and analysis, recombinant expression of His-tagged enzyme in Escherichia coli strain BL21(DE3), subcloning in Escherichia coli strain DH5alpha; Drosophila melanogaster [Qian 2014]
- gene Cf-ndpk, DNA and amino acid sequence determination and analysis, sequence comparison, functional expression in Escherichia coli, the recombinant enzyme shows transfer of the terminal phosphate between UDP and ATP; Azumapecten farreri [Shi 2008]
- gene ndk, expression of wild-type and mutant enzymes in Escherichia coli strain BL21(DE3), subcloning in Escherichia coli strain DH5alpha; Pseudomonas sp., Halomonas sp. #593 [Tokunaga 2008a]
- gene ndk, expression of wild-type and mutant enzymes in Escherichia coli strain JM109; Neurospora crassa [Wang 2007]
- gene ndk, functional expression of untagged wild-type enzyme in Escherichia coli strain BL21(DE3), subcloning in Escherichia coli strain DH5alpha; Pseudomonas sp., Halomonas sp. [Yonezawa 2007]
- gene ndk, overexpressionin strain BL21(DE3); Escherichia coli [Moynie 2007b]
- gene ndk, recombinant expression in Escherichia coli strain BL21Star(DE3); Pseudoalteromonas sp. [Yonezawa 2015]
- gene ndk, recombinant expression of His-tagged enzyme in Escherichia coli strain BL21(DE3), subcloning in Escherichia coli strain DH5alpha; Acinetobacter baumannii [Sikarwar 2013]
- gene ndk, recombinant expression of tagged wild-type and mutant enzymes in Escherichia coli strain BL21(DE3); Acinetobacter baumannii [Hu 2015]
- gene ndk, recombinant expression of wild-type and mutant enzymes, quantitative real-time PCR expression analysis; Pseudomonas aeruginosa [Kim 2014]
- gene ndk, sequence comparison; Halomonas sp. [Tokunaga 2014]
- gene ndk, sequence comparison, recombinant expression of wild-type and mutant enzymes in Escherichia coli strain BL21Star (DE3) , subcloning in Escherichia coli strains JM109 and DH5alpha; Chromohalobacter salexigens [Tokunaga 2014]
- gene ndpk2, expression of GST-tagged wild-type enzyme in Escherichia coli, expression of SOS2 and NDPK2 in Saccharomyces cerevisiae in the two-hybrid system; Arabidopsis thaliana [Verslues 2007]
- gene NDPK3a, expression analysis, NDPK3a transcript abundance in leaves treated with different sugars and NAG, overview; Arabidopsis thaliana [Hammargren 2008]
- gene TcCLB.508707.200, recombinant overexpression of GFP-tagged wild-type and mutant enzymes in transgenic epimastigotes, expression analysis, enzyme fused with dimeric GFP relocalizes into protein granules inside the cell, positioned in most cases adjacent to the nucleus, while control parasites transfected with GFP conserved the cytosolic localization, overview. The observed granules all along the parasites population are of different size probably due to the heterogeneity in the expression levels of the fusion protein. The majority of this granules occupy 5-15% of the cell body; Trypanosoma cruzi [Pereira 2014]
- isozyme NDK B, DNA and amino acid sequence determination and analysis, sequence comparison; Merluccius merluccius, Merluccius capensis, Merluccius senegalensis, Merluccius polli, Merluccius paradoxus, Merluccius hubbsi, Merluccius gayi, Merluccius australis polylepis, Merluccius australis australis, Merluccius productus, Merluccius bilinearis, Macruronus novaezelandiae [Carrera 2007]
- isozyme NDPK3, expression in Escherichia coli; Pisum sativum [Hammargren 2007a]
- mutant enzyme D93N is expressed in Escherichia coli BL21-CodonPlus(DE3)-RIL cells; Mycobacterium tuberculosis [Georgescauld 2013]
- native and mutant enzymes expressed as His-tag fusion protein in Escherichia coli SG13009; Mycobacterium tuberculosis [Chopra 2003]
- ndk-gene; Escherichia coli [Hama 1991]
- NDPK isozymes, sequence comparisons and phylogenetic analysis, expression of GFP-tagged isozyme NDPK3 in Arabidopsis thaliana protoplasts, targeting to the mitochondria; Arabidopsis thaliana [Hammargren 2007b]
- overexpressed in Escherichia coli; Methanocaldococcus jannaschii [Min 2000]
- overexpression in H10 cell membranes; Rattus norvegicus [Wieland 2007]
- overview; Homo sapiens [Lacombe 2000]
- recombinant expression of His6-tagged enzyme in Escherichia coli strain BL21(DE3); Homo sapiens [Borthwick 2016]
- transient expression of GFP-tagged wild-type and mutant NDPK2s in Pisum sativum protoplasts; Pisum sativum [Sharma 2007]
- wild type and mutant proteins expressed as GST-fusion protein in Escherichia coli BL21(DE3) or DH5alpha, complementation studies with NdK deficient Pseudomonas aeruginosa; Mycobacterium tuberculosis [Tiwari 2004]

Purification:
- 2 isozymes: NDP-kinase I and II; Spinacia oleracea [Nomura 1991]
- affinity chromatography on Blue Sepharose; Sus scrofa [Lascu 1981]
- affinity chromatography on Cibacron Red 3B-P-Sepharose; Homo sapiens [Presecan 1989]
- ammonium sulfate precipitation, Bio-Gel hydroxyapatite column chromatography, GTP-agarose column chromatography, and DEAE-Sephacelgel filtration; Avena sativa [Hetmann 2009]
- ATP-agarose column chromatography and Hi-Trap Q resin column chromatography; Halomonas sp. #593 [Arai 2012]
- ATP-agarose column chromatography, and gel filtration; Halobacterium salinarum [Ishibashi 2011]
- ATP-agarose-affinity column chromatography, and gel filtration; Chromohalobacter salexigens [Tokunaga 2010]
- cytosolic and secreted enzymes 76fold and 238fold, respectively, recombinant His6-tagged enzyme by nickel affinity chromatography; Leishmania amazonensis [Kolli 2008]
- expressed in E. coli; Dictyostelium discoideum, Myxococcus xanthus [Dumas 1991, Williams 1993]
- glutathione Sepharose column chromatography, and gel filtration; Pisum sativum [Haque 2010]
- HisTrap column chromatography and Hitrap Q column chromatography; Halobacterium salinarum [Ishibashi 2012]
- HiTrap chelating column chromatography and Superdex 75 gel filtration; Leishmania major [Tonoli 2009]
- HiTrap Ni2+ chelating column chromatography, gel filtration; Acanthamoeba polyphaga Mimivirus [Jeudy 2009]
- liver, partial: thymus and heart; Bos taurus [Parks 1973]
- marked isoelectric variability with pIs from 5.4 to 8.3; Homo sapiens [Agarwal 1978, Parks 1973]
- muscle, partial; Oryctolagus cuniculus [Parks 1973]
- native enzyme from chloroplasts to homogeneity, from cytosol and membranes; Pisum sativum [Sharma 2007]
- native enzyme partially by mitochondrion preparation; Rattus norvegicus, Homo sapiens [Tokarska-Schlattner 2008]
- native enzyme partially by mitochondrion preparation from protoplasts; Nicotiana tabacum [Valenti 2007]
- Ni Sepharose 6 column chromatography and Superdex 200 gel filtration; Haloarcula sinaiiensis, Haloarcula quadrata [Yamamura 2009]
- Ni-chelating Sepharose column chromatography; Oryza sativa [Kihara 2011]
- Ni-NTA column chromatography; Bacillus anthracis, Homo sapiens [Misra 2009, Francois-Moutal 2013]
- Ni2+-agarose resin column chromatography, gel filtration; Trypanosoma cruzi [Miranda 2008b]
- Ni2+-NTA agarose affinity column chromatography; Mycolicibacterium smegmatis [Arumugam 2012]
- partial; Escherichia coli, Sus scrofa [Allen 1983, Ayengar 1956, Saeki 1974]
- partial, cytosolic enzyme; Xenopus laevis [Buczynski 1990]
- Q-Sepharose column chromatography; Mycobacterium tuberculosis [Georgescauld 2013]
- recombinant enzyme from Escherichia coli; Penaeus vannamei [Lopez-Zavala 2014]
- recombinant enzyme from Escherichia coli strain BL21Star(DE3) to homogeneity by ATP affinity chromatography and dialysis; Pseudoalteromonas sp. [Yonezawa 2015]
- recombinant enzyme from strain BL21(DE3) by anion exchange chromatography, ammonium sulfate fractionation, dialysis, and gel filtration; Escherichia coli [Moynie 2007b]
- recombinant enzymes using His-tag; Mycobacterium tuberculosis [Chopra 2003]
- recombinant GST-tagged wild-type enzyme from Escherichia coli by glutathione affinity chromatography; Arabidopsis thaliana [Verslues 2007]
- recombinant HA-tagged chimeric mutants NDP kinase alpha1-130beta131-152 and NDP kinase beta1-130alpha131-152 by one-step affinity chromatography using an ATP-resin; Rattus norvegicus [Orlov 2007]
- recombinant His-tagged enzyme from Escherichia coli strain BL21(DE3) by nickel affinity chromatography and dialysis; Acinetobacter baumannii [Sikarwar 2013]
- recombinant His-tagged NDPK from Escherichia coli by nickel affinity chromatography; Pisum sativum [Johansson 2008]
- recombinant His-tagged wild-type and mutant enzymes from Escherichia coli strain BL21(DE3) by affinity chromatography, cleavage of the His-tag by thrombin; Halobacterium salinarum [Ishibashi 2007]
- recombinant His-tagged wild-type and mutant NDPKB by nickel affinity chromatography; Homo sapiens [Morin-Leisk 2008]
- recombinant His-tagged wild-type and selenomethionine-labeled enzymes to homogeneity from Escherichia coli by nickel affinity chromatography, cation exchange chromatography, and gel filtration; Drosophila melanogaster [Qian 2014]
- recombinant His6-tagged enzyme from Escherichia coli strain BL21(DE3) by nickel affinity chromatography; Homo sapiens [Borthwick 2016]
- recombinant protein; Escherichia coli, Thermus thermophilus, Oryza sativa, Solanum chacoense, Leishmania major [Shen 2004, Takeishi 2003, Huang 2005, Dorion 2006, de Oliveira 2006]
- recombinant protein using GST-tag; Mycobacterium tuberculosis [Kumar 2005]
- recombinant protein using His-tag; Mycobacterium tuberculosis, Pisum sativum [Kumar 2004, Johansson 2004]
- recombinant proteins; Escherichia coli [Kumar 2004]
- recombinant tagged wild-type and mutant enzymes from Escherichia coli strain BL21(DE3) by affinity chromatography and gel filtration; Acinetobacter baumannii [Hu 2015]
- recombinant wild-type and mutant enzymes by anion exchange chromatography; Homo sapiens [Mocan 2007]
- recombinant wild-type enzyme from Escherichia coli strain BL21(DE3); Pseudomonas sp., Halomonas sp. [Yonezawa 2007]
- recombisnt proteins using GST-tag; Mycobacterium tuberculosis [Tiwari 2004]
- seed; Pisum sativum [Parks 1973]
- several molecular species can be separated by electrophoresis or chromatofocusing; Sus scrofa [Huitorel 1984]
- Talon metal affinity resin column chromatography and Sephacryl S300 gel filtration; Plasmodium falciparum [Kandeel 2009]
- Talon metal affinity resin column chromatography, and gel filtration; Plasmodium falciparum [Kandeel 2010]

Renaturation:
- extremely halophilic enzyme inactivated at low salt concentrations using heat-treatment or 6 M urea, addition of or dialysis against 2 M NaCl, 3 M KCl, or 4 M trimethylamine N-oxide required for effective refolding of enzyme, refolding using 4 M trimethylamine N-oxide is strongly pH-dependent, good refolding at pH 7, almost no activity regained at pH 8, at pH 8 inclusion of low concentrations of NaCl supports refolding and activation of activity; Halobacterium salinarum [Ishibashi 2003]
- in 50 mM Tris-HCl buffer containing 3 M NaCl, at 4°C. Refolding is extremely slow, reaching the nearly full activity at 72 h; Halobacterium salinarum [Ishibashi 2011]
- refolding of heat-denatured wild type enzyme in 50 mM Tris-HCl (pH 7.5) occurs depending on the salt concentration. Refolding rate is slow even in the presence of 2 M NaCl, reaching maximum at 2 days; Halobacterium salinarum [Ishibashi 2012]
- refolding of heat-denatured wild-type enzyme requires salt concentrations above 2 M. Mutant G114R efficiently refolds in presence of 1 M NaCl; Halobacterium salinarum [Ishibashi 2007]
- refolding of the His-tagged enzyme after denaturation is much more efficient than refolding of the untagged enzyme; Halobacterium salinarum [Ishibashi 2004]
- renaturation of subunit polypeptides A and B generates several isozymes; Homo sapiens [Gilles 1991]
- the NDK readily refolds and reassembles back to the active dimeric structure, upon heat denaturation at 0.2 M NaCl, as soon as the temperature is lowered; Halomonas sp. [Yonezawa 2007]
- the wild type enzyme unfolds and inactivates simultaneously in the presence of 4 M guanidine hydrochloride as with 4 M urea as denaturant. Refolding occurs at much lower guanidine hydrochloride concentrations (0.5-1 M); Mycobacterium tuberculosis [Georgescauld 2013]

Enzyme: EC 2.7.4.6: nucleoside-diphosphate kinase.

References:
[Allen 1983] Allen, J.R.; Lasser, G.W.; Goldman, D.A.; Booth, J.W.; Mathews, C.K. T4 phage deoxyribonucleotide-synthesizing enzyme complex. Further studies on enzyme composition and regulation (1983), J. Biol. Chem., 258, 5746-5753.
[Ayengar 1956] Ayengar, P.; Gibson, D.M.; Sanadi, D.R. Transphosphorylations between nucleoside phosphates (1956), Biochim. Biophys. Acta, 21, 86-91.
[Lascu 1981] Lascu, I.; Duc, M.; Cristea, A. Rapid large-scale purification of pig heart nucleoside diphosphate kinase by affinity chromatography on Cibacron Blue 3G-A Sepharose (1981), Anal. Biochem., 113, 207-211.
[Presecan 1989] Presecan, E.; Vonica, A.; Lascu, I. Nucleoside diphosphate kinase from human erythrocytes: purification, molecular mass and subunit structure (1989), FEBS Lett., 250, 629-632.
[Gilles 1991] Gilles, A.M.; Presecan, E.; Vonica, A.; Lascu, I. Nucleoside diphosphate kinase from human erythrocytes. Structural characterization of the two polypeptide chains responsible for heterogeneity of the hexameric enzyme (1991), J. Biol. Chem., 266, 8784-8789.
[Huitorel 1984] Huitorel, P.; Simon, C.; Pantaloni, D. Nucleoside diphosphate kinase from brain. Purification and effect on microtubule assembly in vitro (1984), Eur. J. Biochem., 144, 233-241.
[Buczynski 1990] Buczynski, G.; Potter, R.L. Nucleoside diphosphate kinase from Xenopus oocytes; partial purification and characterization (1990), Biochim. Biophys. Acta, 1041, 296-304.
[Nomura 1991] Nomura, T.; Fukui, T.; Ichikawa, A. Purification and characterization of nucleoside diphosphate kinase from spinach leaves (1991), Biochim. Biophys. Acta, 1077, 47-55.
[Dumas 1991] Dumas, C.; Lebras, G.; Wallet, V.; Lacombe, M.L.; V้ron, M.; Janin, J. Crystallization and preliminary X-ray diffraction studies of nucleoside diphosphate kinase from Dictyostelium discoideum (1991), J. Mol. Biol., 217, 239-240.
[Agarwal 1978] Agarwal, R.P.; Robison, B.; Parks, R.E. Nucleoside diphosphokinase from human erythrocytes (1978), Methods Enzymol., 51, 376-386.
[Saeki 1974] Saeki, T.; Hori, M.; Umezawa, H. Kinetic studies on the inhibition of nucleoside diphosphate kinase by desdanine (1974), J. Biochem., 76, 623-629.
[Williams 1993] Williams, R.L.; Oren, D.A.; Muñoz-Dorado, J.; Inoue, S.; Inoue, M.; Arnold, E. Crystal structure of Myxococcus xanthus nucleoside diphosphate kinase and its interaction with a nucleotide substrate at 2.0 A resolution (1993), J. Mol. Biol., 234, 1230-1247.
[Hama 1991] Hama, H.; Almaula, N.; Lerner, C.G.; Inouye, S.; Inoue, M. Nucleoside diphosphate kinase from Escherichia coli; its overproduction and sequence comparison with eukaryotic enzymes (1991), Gene, 105, 31-36.
[Parks 1973] Parks, R.E.; Agarwal, R.P. Nucleoside diphosphokinases (1973), The Enzymes,3rd Ed. (Boyer,P. D. ,ed. ), 8, 307-333.
[Lacombe 2000] Lacombe, M.L.; Milon, L.; Munier, A.; Mehus, J.G.; Lambeth, D.O. The human Nm23/nucleoside diphosphate kinases (2000), J. Bioenerg. Biomembr., 32, 247-258.
[Shen 2004] Shen, R.; Olcott, M.C.; Kim, J.; Rajagopal, I.; Mathews, C.K. Escherichia coli nucleoside diphosphate kinase interactions with T4 phage proteins of deoxyribonucleotide synthesis and possible regulatory functions (2004), J. Biol. Chem., 279, 32225-32232.
[Takeishi 2003] Takeishi, S.; Nakagawa, N.; Maoka, N.; Kihara, M.; Moriguchi, M.; Masui, R.; Kuramitsu, S. Crystallization and preliminary X-ray diffraction studies of nucleoside diphosphate kinase from Thermus thermophilus HB8 (2003), Acta Crystallogr. Sect. D, 59, 1843-1845.
[Kumar 2004] Kumar, P.; Krishna, K.; Srinivasan, R.; Ajitkumar, P.; Varshney, U. Mycobacterium tuberculosis and Escherichia coli nucleoside diphosphate kinases lack multifunctional activities to process uracil containing DNA (2004), DNA Repair, 3, 1483-1492.
[Chopra 2003] Chopra, P.; Singh, A.; Koul, A.; Ramachandran, S.; Drlica, K.; Tyagi, A.K.; Singh, Y. Cytotoxic activity of nucleoside diphosphate kinase secreted from Mycobacterium tuberculosis (2003), Eur. J. Biochem., 270, 625-634.
[Tiwari 2004] Tiwari, S.; Kishan, K.V.; Chakrabarti, T.; Chakraborti, P.K. Amino acid residues involved in autophosphorylation and phosphotransfer activities are distinct in nucleoside diphosphate kinase from Mycobacterium tuberculosis (2004), J. Biol. Chem., 279, 43595-43603.
[Ishibashi 2003] Ishibashi, M.; Sakashita, K.; Tokunaga, H.; Arakawa, T.; Tokunaga, M. Activation of halophilic nucleoside diphosphate kinase by a non-ionic osmolyte, trimethylamine N-oxide (2003), J. Protein Chem., 22, 345-351.
[Huang 2005] Huang, J.Y.; Chang, T.; Chang, C.Y.; Chen, C.J. Crystal structure of nucleoside diphosphate kinase required for coleoptile elongation in rice (Oryza sativa L.) (2005), J. Struct. Biol., 150, 309-318.
[Kumar 2005] Kumar, P.; Verma, A.; Saini, A.K.; Chopra, P.; Chakraborti, P.K.; Singh, Y.; Chowdhury, S. Nucleoside diphosphate kinase from Mycobacterium tuberculosis cleaves single strand DNA within the human c-myc promoter in an enzyme-catalyzed reaction (2005), Nucleic Acids Res., 33, 2707-2714.
[Johansson 2004] Johansson, M.; Mackenzie-Hose, A.; Andersson, I.; Knorpp, C. Structure and mutational analysis of a plant mitochondrial nucleoside diphosphate kinase. Identification of residues involved in serine phosphorylation and oligomerization (2004), Plant Physiol., 136, 3034-3042.
[Valenti 2007] Valenti, D.; Vacca, R.A.; de Pinto, M.C.; De Gara, L.; Marra, E.; Passarella, S. In the early phase of programmed cell death in Tobacco Bright Yellow 2 cells the mitochondrial adenine nucleotide translocator, adenylate kinase and nucleoside diphosphate kinase are impaired in a reactive oxygen species-dependent manner (2007), Biochim. Biophys. Acta, 1767, 66-78.
[Hammargren 2007a] Hammargren, J.; Salinas, T.; Marechal-Drouard, L.; Knorpp, C. The pea mitochondrial nucleoside diphosphate kinase cleaves DNA and RNA (2007), FEBS Lett., 581, 3507-3511.
[Ishibashi 2007] Ishibashi, M.; Tatsuda, S.; Izutsu, K.; Kumeda, K.; Arakawa, T.; Tokunaga, M. A single Gly114Arg mutation stabilizes the hexameric subunit assembly and changes the substrate specificity of halo-archaeal nucleoside diphosphate kinase (2007), FEBS Lett., 581, 4073-4079.
[Yonezawa 2007] Yonezawa, Y.; Izutsu, K.; Tokunaga, H.; Maeda, H.; Arakawa, T.; Tokunaga, M. Dimeric structure of nucleoside diphosphate kinase from moderately halophilic bacterium: contrast to the tetrameric Pseudomonas counterpart (2007), FEMS Microbiol. Lett., 268, 52-58.
[Sharma 2007] Sharma, R.; Soll, J.; Boelter, B. Import and localisation of nucleoside diphosphate kinase 2 in chloroplasts (2007), J. Plant Res., 120, 451-456.
[Dorion 2006] Dorion, S.; Matton, D.P.; Rivoal, J. Characterization of a cytosolic nucleoside diphosphate kinase associated with cell division and growth in potato (2006), Planta, 224, 108-124.
[de Oliveira 2006] de Oliveira, A.H.; Ruiz, J.C.; Cruz, A.K.; Greene, L.J.; Rosa, J.C.; Ward, R.J. Expression in E. coli and purification of the nucleoside diphosphate kinase b from Leishmania major (2006), Protein Expr. Purif., 49, 244-250.
[Mocan 2007] Mocan, I.; Georgescauld, F.; Gonin, P.; Thoraval, D.; Cervoni, L.; Giartosio, A.; Dabernat-Arnaud, S.; Crouzet, M.; Lacombe, M.; Lascu, I. Protein phosphorylation corrects the folding defect of the neuroblastoma (S120G) mutant of human nucleoside diphosphate kinase A/Nm23-H1 (2007), Biochem. J., 403, 149-156.
[Orlov 2007] Orlov, N.I.a.; Ishijima, Y.; Orlov, D.N.; Orlova, T.G.; Burstein, E.A.; Kimura, N. Investigation of chimerical and tagged forms of recombinant rat nucleoside diphosphate kinases alpha and beta. Interaction with rhodopsin-transducin complex and thermal stability (2007), Biochemistry (Moscow), 72, 835-842.
[Shi 2008] Shi, X.Z.; Zhao, X.F.; Wang, J.X. Molecular cloning and analysis of function of nucleoside diphosphate kinase (NDPK) from the scallop Chlamys farreri (2008), Biochemistry (Moscow), 73, 686-692.
[Morin-Leisk 2008] Morin-Leisk, J.; Lee, T.H. Nucleotide-dependent self-assembly of nucleoside diphosphate kinase (NDPK) in vitro (2008), Biochim. Biophys. Acta, 1784, 2045-2051.
[Shen 2008] Shen, Y.; Han, Y.J.; Kim, J.I.; Song, P.S. Arabidopsis nucleoside diphosphate kinase-2 as a plant GTPase activating protein (2008), BMB Rep., 41, 645-650.
[Tokunaga 2008a] Tokunaga, H.; Ishibashi, M.; Arisaka, F.; Arai, S.; Kuroki, R.; Arakawa, T.; Tokunaga, M. Residue 134 determines the dimer-tetramer assembly of nucleoside diphosphate kinase from moderately halophilic bacteria (2008), FEBS Lett., 582, 1049-1054.
[Tokarska-Schlattner 2008] Tokarska-Schlattner, M.; Boissan, M.; Munier, A.; Borot, C.; Mailleau, C.; Speer, O.; Schlattner, U.; Lacombe, M.L. The nucleoside diphosphate kinase D (NM23-H4) binds the inner mitochondrial membrane with high affinity to cardiolipin and couples nucleotide transfer with respiration (2008), J. Biol. Chem., 283, 26198-26207.
[Carrera 2007] Carrera, M.; Canas, B.; Pineiro, C.; Vazquez, J.; Gallardo, J.M. De novo mass spectrometry sequencing and characterization of species-specific peptides from nucleoside diphosphate kinase B for the classification of commercial fish species belonging to the family Merlucciidae (2007), J. Proteome Res., 6, 3070-3080.
[Kolli 2008] Kolli, B.K.; Kostal, J.; Zaborina, O.; Chakrabarty, A.M.; Chang, K.P. Leishmania-released nucleoside diphosphate kinase prevents ATP-mediated cytolysis of macrophages (2008), Mol. Biochem. Parasitol., 158, 163-175.
[Verslues 2007] Verslues, P.E.; Batelli, G.; Grillo, S.; Agius, F.; Kim, Y.S.; Zhu, J.; Agarwal, M.; Katiyar-Agarwal, S.; Zhu, J.K. Interaction of SOS2 with nucleoside diphosphate kinase 2 and catalases reveals a point of connection between salt stress and H2O2 signaling in Arabidopsis thaliana (2007), Mol. Cell. Biol., 27, 7771-7780.
[Wang 2007] Wang, N.; Yoshida, Y.; Hasunuma, K. Catalase-1 (CAT-1) and nucleoside diphosphate kinase-1 (NDK-1) play an important role in protecting conidial viability under light stress in Neurospora crassa (2007), Mol. Genet. Genomics, 278, 235-242.
[Wieland 2007] Wieland, T. Interaction of nucleoside diphosphate kinase B with heterotrimeric G protein betagamma dimers: consequences on G protein activation and stability (2007), Naunyn Schmiedebergs Arch. Pharmacol., 374, 373-383.
[Hammargren 2007b] Hammargren, J.; Sundstroem, J.; Johansson, M.; Bergman, P.; Knorpp, C. On the phylogeny, expression and targeting of plant nucleoside diphosphate kinases (2007), Physiol. Plant., 129, 79-89.
[Hammargren 2008] Hammargren, J.; Rosenquist, S.; Jansson, C.; Knorpp, C. A novel connection between nucleotide and carbohydrate metabolism in mitochondria: sugar regulation of the Arabidopsis nucleoside diphosphate kinase 3a gene (2008), Plant Cell Rep., 27, 529-534.
[Johansson 2008] Johansson, M.; Hammargren, J.; Uppsaell, E.; MacKenzie, A.; Knorpp, C. The activities of nucleoside diphosphate kinase and adenylate kinase are influenced by their interaction (2008), Plant Sci., 174, 192-199.
[Moynie 2007b] Moynie, L.; Giraud, M.; Georgescauld, F.; Lascu, I.; Dautant, A. The structure of the Escherichia coli nucleoside diphosphate kinase reveals a new quaternary architecture for this enzyme family (2007), Proteins, 67, 755-765.
[Tang 2008] Tang, L.; Kim, M.D.; Yang, K.S.; Kwon, S.Y.; Kim, S.H.; Kim, J.S.; Yun, D.J.; Kwak, S.S.; Lee, H.S. Enhanced tolerance of transgenic potato plants overexpressing nucleoside diphosphate kinase 2 against multiple environmental stresses (2008), Transgenic Res., 17, 705-715.
[Hetmann 2009] Hetmann, A.; Kowalczyk, S. Nucleoside diphosphate kinase isoforms regulated by phytochrome A isolated from oat coleoptiles (2009), Acta Biochim. Pol., 56, 143-153.
[Tonoli 2009] Tonoli, C.C.; Vieira, P.S.; Ward, R.J.; Arni, R.K.; de Oliveira, A.H.; Murakami, M.T. Production, purification, crystallization and preliminary X-ray diffraction studies of the nucleoside diphosphate kinase b from Leishmania major (2009), Acta Crystallogr. Sect. F, 65, 1116-1119.
[Kandeel 2009] Kandeel, M.; Miyamoto, T.; Kitade, Y. Bioinformatics, enzymologic properties, and comprehensive tracking of Plasmodium falciparum nucleoside diphosphate kinase (2009), Biol. Pharm. Bull., 32, 1321-1327.
[Yamamura 2009] Yamamura, A.; Ichimura, T.; Kamekura, M.; Mizuki, T.; Usami, R.; Makino, T.; Ohtsuka, J.; Miyazono, K.; Okai, M.; Nagata, K.; Tanokura, M. Molecular mechanism of distinct salt-dependent enzyme activity of two halophilic nucleoside diphosphate kinases (2009), Biophys. J., 96, 4692-4700.
[Jeudy 2009] Jeudy, S.; Lartigue, A.; Claverie, J.M.; Abergel, C. Dissecting the unique nucleotide specificity of mimivirus nucleoside diphosphate kinase (2009), J. Virol., 83, 7142-7150.
[Miranda 2008b] Miranda, M.R.; Canepa, G.E.; Bouvier, L.A.; Pereira, C.A. Trypanosoma cruzi nucleoside diphosphate kinase 1 (TcNDPK1) has a broad nuclease activity (2008), Parasitology, 135, 1661-1666.
[Misra 2009] Misra, G.; Aggarwal, A.; Dube, D.; Zaman, M.S.; Singh, Y.; Ramachandran, R. Crystal structure of the Bacillus anthracis nucleoside diphosphate kinase and its characterization reveals an enzyme adapted to perform under stress conditions (2009), Proteins, 76, 496-506.
[Ishibashi 2012] Ishibashi, M.; Uchino, M.; Arai, S.; Kuroki, R.; Arakawa, T.; Tokunaga, M. Reduction of salt-requirement of halophilic nucleoside diphosphate kinase by engineering S-S bond (2012), Arch. Biochem. Biophys., 525, 47-52.
[Francois-Moutal 2013] Francois-Moutal, L.; Maniti, O.; Marcillat, O.; Granjon, T. New insights into lipid-nucleoside diphosphate kinase-D interaction mechanism: protein structural changes and membrane reorganisation (2013), Biochim. Biophys. Acta, 1828, 906-915.
[Kihara 2011] Kihara, A.; Saburi, W.; Wakuta, S.; Kim, M.H.; Hamada, S.; Ito, H.; Imai, R.; Matsui, H. Physiological and biochemical characterization of three nucleoside diphosphate kinase isozymes from rice (Oryza sativa L.) (2011), Biosci. Biotechnol. Biochem., 75, 1740-1745.
[Tokunaga 2010] Tokunaga, H.; Izutsu, K.; Arai, S.; Yonezawa, Y.; Kuroki, R.; Arakawa, T.; Tokunaga, M. Dimer-tetramer assembly of nucleoside diphosphate kinase from moderately halophilic bacterium Chromohalobacter salexigens DSM3043: Both residues 134 and 136 are critical for the tetramer assembly (2010), Enzyme Microb. Technol., 46, 129-135.
[Ishibashi 2011] Ishibashi, M.; Ida, K.; Tatsuda, S.; Arakawa, T.; Tokunaga, M. Interaction of hexa-His tag with acidic amino acids results in facilitated refolding of halophilic nucleoside diphosphate kinase (2011), Int. J. Biol. Macromol., 49, 778-783.
[Kandeel 2010] Kandeel, M.; Kitade, Y. Substrate specificity and nucleotides binding properties of NM23H2/nucleoside diphosphate kinase homolog from Plasmodium falciparum (2010), J. Bioenerg. Biomembr., 42, 361-369.
[Arumugam 2012] Arumugam, M.; Ajitkumar, P. Histidine 117 in the His-Gly-Ser-Asp motif is required for the biochemical activities of nucleoside diphosphate kinase of Mycobacterium smegmatis (2012), Open Biochem. J., 6, 71-77.
[Haque 2010] Haque, M.E.; Yoshida, Y.; Hasunuma, K. ROS resistance in Pisum sativum cv. Alaska: the involvement of nucleoside diphosphate kinase in oxidative stress responses via the regulation of antioxidants (2010), Planta, 232, 367-382.
[Georgescauld 2013] Georgescauld, F.; Moynie, L.; Habersetzer, J.; Cervoni, L.; Mocan, I.; Borza, T.; Harris, P.; Dautant, A.; Lascu, I. Intersubunit ionic interactions stabilize the nucleoside diphosphate kinase of Mycobacterium tuberculosis (2013), PLoS ONE, 8, e57867.
[Arai 2012] Arai, S.; Yonezawa, Y.; Okazaki, N.; Matsumoto, F.; Tamada, T.; Tokunaga, H.; Ishibashi, M.; Blaber, M.; Tokunaga, M.; Kuroki, R. A structural mechanism for dimeric to tetrameric oligomer conversion in Halomonas sp. nucleoside diphosphate kinase (2012), Protein Sci., 21, 498-510.
[Min 2000] Min, K.; Song, H.K.; Chang, C.; Lee, J.Y.; Eom, S.H.; Kim, K.K.; Yu, Y.G.; Suh, S.W. Nucleoside diphosphate kinase from the hyperthermophilic archaeon Methanococcus jannaschii: overexpression, crystallization and preliminary X-ray crystallographic analysis (2000), Acta Crystallogr. Sect. D, 56, 1485-1487.
[Ishibashi 2004] Ishibashi, M.; Arakawa, T.; Tokunaga, M. Facilitated folding and subunit assembly in Escherichia coli and in vitro of nucleoside diphosphate kinase from extremely halophilic archaeon conferred by amino-terminal extension containing hexa-His-tag (2004), FEBS Lett., 570, 87-92.
[Lopez-Zavala 2014] Lopez-Zavala, A.A.; Quintero-Reyes, I.E.; Carrasco-Miranda, J.S.; Stojanoff, V.; Weichsel, A.; Rudino-Pinera, E.; Sotelo-Mundo, R.R. Structure of nucleoside diphosphate kinase from pacific shrimp (Litopenaeus vannamei) in binary complexes with purine and pyrimidine nucleoside diphosphates (2014), Acta Crystallogr. Sect. F, 70, 1150-1154.
[Sikarwar 2013] Sikarwar, J.; Kaushik, S.; Sinha, M.; Kaur, P.; Sharma, S.; Singh, T.P. Cloning, expression, and purification of nucleoside diphosphate kinase from Acinetobacter baumannii (2013), Enzyme Res., 2013, 597028.
[Pereira 2014] Pereira, C.A.; Reigada, C.; Saye, M.; Digirolamo, F.A.; Miranda, M.R. Cytosolic Trypanosoma cruzi nucleoside diphosphate kinase generates large granules that depend on its quaternary structure (2014), Exp. Parasitol., 142, 43-50.
[Kim 2014] Kim, Y.J.; Lee, J.H.; Lee, Y.; Jia, J.; Paek, S.H.; Kim, H.B.; Jin, S.; Ha, U.H. Nucleoside diphosphate kinase and flagellin from Pseudomonas aeruginosa induce interleukin 1 expression via the Akt/NF-kappaB signaling pathways (2014), Infect. Immun., 82, 3252-3260.
[Tokunaga 2014] Tokunaga, H.; Arakawa, T.; Tokunaga, M. Cys139Ser mutation in dimeric nucleoside diphosphate kinase generates catalytically competent monomer (2014), Int. J. Biol. Macromol., 66, 66-73.
[Borthwick 2016] Borthwick, L.A.; Kerbiriou, M.; Taylor, C.J.; Cozza, G.; Lascu, I.; Postel, E.H.; Cassidy, D.; Trouve, P.; Mehta, A.; Robson, L.; Muimo, R. Role of interaction and nucleoside diphosphate kinase B in regulation of the cystic fibrosis transmembrane conductance regulator function by cAMP-dependent protein kinase A (2016), PLoS ONE, 11, e0149097.
[Hu 2015] Hu, Y.; Feng, F.; Liu, Y. Structural and functional characterization of Acinetobacter baumannii nucleoside diphosphate kinase (2015), Prog. Biochem. Biophys., 42, 260-267.
[Qian 2014] Qian, L.; Liu, X. Purification, characterization and structure of nucleoside diphosphate kinase from Drosophila melanogaster (2014), Protein Expr. Purif., 103, 48-55.
[Yonezawa 2015] Yonezawa, Y.; Nagayama, A.; Tokunaga, H.; Ishibashi, M.; Arai, S.; Kuroki, R.; Watanabe, K.; Arakawa, T.; Tokunaga, M. Nucleoside diphosphate kinase from psychrophilic Pseudoalteromonas sp. AS-131 isolated from antarctic ocean (2015), Protein J., 34, 275-283.